Organism: Homo sapiens
Source: DisGeNet, disease

Members (173):
- ACAN, ACP5, ALPL, ANKH, ANO5, ATP6V0A2, ATRX, B3GALT6, B3GAT3, B4GALT7, BLM, BMPR1B, BTK, CANT1, CASR, CDKN1C, CHST14, CHST3, CILK1, CLCN5, COL10A1, COL11A1, COL11A2, COL1A1, COL1A2, COL2A1, COL5A1, COL9A1, COL9A2, COL9A3, COMP, CREB3L1, CREBBP, CRTAP, CTSK, CUL7, CYP26B1, DDR2, DHCR24, DHCR7, DSPP, DYM, DYNC2H1, EIF2AK3, ENPP1, EP300, ERCC6, ERCC8, ESR1, EVC
- EVC2, EXT1, EXT2, FAM20C, FBN1, FGD1, FGF23, FGFR1, FGFR2, FGFR3, FKBP10, FLNB, GDF5, GH1, GHRHR, GHSR, GLI2, GLI3, GNAS, GNPTAB, GORAB, GPC6, GSC, HESX1, HSPG2, IFITM5, IFT122, IFT140, IFT80, IGF1, IGF1R, IHH, INSR, KDM6A, KIF22, KMT2D, KRAS, LHX3, LIFR, LMNA, LRP4, LRP5, LRP6, MAFB, MATN3, MMP13, MMP9, NBAS, NBN, NEK1
- NIPBL, NKX3-2, NOTCH2, NPR2, OBSL1, OFD1, P3H1, P4HB, PAPSS2, PAX3, PCNT, PHEX, PITX2, PLOD1, PLOD2, PLS3, POC1A, POU1F1, PPIB, PRKAR1A, PROP1, PTH1R, PTPN11, PTPRQ, PYCR1, RAF1, ROR2, RPS6KA3, RUNX2, SEC24D, SERPINF1, SERPINH1, SH3PXD2B, SHOX, SHOX2, SLC26A2, SLC34A3, SLC35D1, SLC39A13, SMARCAL1, SMC1A, SMC3, SOS1, SOST, SOX2, SOX3, SOX9, SP7, SPARC, SRCAP
- STAT5B, SULF1, TAPT1, TBCE, TCTN3, TDP2, THRB, TMCO1, TMEM38B, TNFRSF11A, TNXB, TREM2, TRIM37, TRIP11, TRMT10A, TRPS1, TRPV4, TYROBP, VDR, WDR35, WNT5A, WRN, ZMPSTE24

Category: Osteogenesis Imperfecta